Possible Homo sapiens genes, matched automatically to the figure's text: BDNF, NGF, GRB2, BCL2

Caption: The diagram illustrates the neurotrophic activity of FVSE via activation of the Trk-B receptor in the Neurotrophin signaling pathway. This activation triggers the PI3K/Akt pathway, which regulates Bcl2, NF-κB, and GSK3βser9 to promote neuronal survival, differentiation, and synaptic plasticity. Solid arrows represent activation, and blunt arrows indicate inhibition
Paper: Neurotrophic Effects of Foeniculum vulgare Ethanol Extracts on Hippocampal Neurons: Role of Anethole in Neurite Outgrowth and Synaptic Development. Sarmin Ummey Habiba, et al. Int J Mol Sci. 2024 Dec;25(23). PMC11641539, F12
Pathway figure: Diagram illustrates the neurotrophic activity of FVSE via activation of the Trk-B receptor in the Neurotrophin signaling pathway
